lpd-7, Protein LPD-7 (Caenorhabditis elegans)

Lipid-related gene in the LIPID MAPS Proteome Database (LMP008180). Gene ID 176072. UniProt Q95Y89.

Synonyms: CELE_R13A5.12
Alternate names: Protein LPD-7
Function: Required for maturation of ribosomal RNAs and formation of the large ribosomal subunit. {ECO:0000255 HAMAP-Rule:MF_03028}.
Similarity: Belongs to the pescadillo family. {ECO:0000255 HAMAP- Rule:MF_03028}.
Similarity: Contains 1 BRCT domain. {ECO:0000255 HAMAP- Rule:MF_03028}.
Subcellular Location: Nucleus, nucleolus {ECO:0000255 HAMAP- Rule:MF_03028}. Nucleus, nucleoplasm {ECO:0000255 HAMAP- Rule:MF_03028}.
GO function: ribonucleoprotein complex binding (IEA)
GO process: lipid storage (IMP); maturation of 5.8S rRNA from tricistronic rRNA transcript (SSU-rRNA, 5.8S rRNA, LSU-rRNA) (IEA); maturation of LSU-rRNA from tricistronic rRNA transcript (SSU-rRNA, 5.8S rRNA, LSU-rRNA) (IEA)
GO component: nucleolus (IEA); preribosome, large subunit precursor (IEA)
Domains: BRCT domain; Pescadillo